One subsystem of OptFlux repository model iOD907, a genome-scale metabolic model of Kluyveromyces lactis NRRL Y-1140: 1 reaction and 4 genes.

- C00026 2-Oxoglutarate + C00082 L-Tyrosine <-> C00025 L-Glutamate + C01179 3-(4-Hydroxyphenyl)pyruvate in the cytoplasmic. R00734 C3 (L-Tyrosine+2-Oxoglutarate<=>3-(4-Hydroxyphenyl)pyruvate+L-Glutamate) (EC 2.6.1.1, 2.6.1.5, 2.6.1.57, 2.6.1.9), encoded by AAT1_KLULA_KLLA0F13640g or ARO8A_KLULA_KLLA0F10021g or AAT2_KLULA_KLLA0F17754g or ARO8_KLULA_KLLA0A04906g. KEGG R00734.

Genes: AAT1_KLULA_KLLA0F13640g, ARO8A_KLULA_KLLA0F10021g, AAT2_KLULA_KLLA0F17754g, ARO8_KLULA_KLLA0A04906g

Subsystem: Isoquinoline alkaloid biosynthesis and Novobiocin biosynthesis and Phenylalanine, tyrosine and tryptophan biosynthesis and Tyrosine metabolism and Ubiquinone and other terpenoid-quinone biosynthesis